PAFAH1B3 (Homo sapiens): relations recorded in Comparative Toxicogenomics Database
Pathway Commons computed the links between genes from records about chemicals. Many just mean that two genes share a chemical or a treatment in the cited papers.

PAFAH1B3 has its expression controlled by FGF2 [PMID 37664457]; PPARA [PMID 19710929].
PAFAH1B3 is affected by 2,3,7,8-tetrachlorodibenzodioxine [PMID 21570461, 22298810, 22574217]; Arsenic Trioxide [PMID 20458559]; Selenium [PMID 19244175]; Vitamin E [PMID 19244175]; all-trans-retinoic acid [PMID 33167477]; antimycin A [PMID 33512557]; atrazine [PMID 22378314]; benzo[a]pyrene [PMID 20504355, 27901495, 32234424]; bisphenol A [PMID 21786754, 25181051, 30903817, 37567409]; cadmium dichloride [PMID 24527689]; carbamazepine [PMID 25979313]; cobalt dichloride [PMID 19320972, 19376846]; copper(II) sulfate [PMID 19549813]; cyclosporin A [PMID 20106945, 27989131]; deguelin [PMID 33512557]; dexamethasone [PMID 25047013]; diazinon [PMID 22964155]; doxorubicin [PMID 29803840]; fenpyroximate [PMID 33512557]; hydralazine [PMID 17183730]; ivermectin [PMID 32959892]; methylmercury chloride [PMID 23179753, 27188386]; perfluorononanoic acid [PMID 25812627]; perfluorooctane-1-sulfonic acid [PMID 25812627, 37528559]; perfluorooctanoic acid [PMID 25812627].
PAFAH1B3 is affected by picoxystrobin [PMID 33512557]; pirinixic acid [PMID 19710929]; sodium arsenite [PMID 33939924]; sulforaphane [PMID 31838189]; sunitinib [PMID 31533062]; tebufenpyrad [PMID 33512557]; temozolomide [PMID 31758290]; tunicamycin [PMID 22378314]; urethane [PMID 28818685]; valproic acid [PMID 17183730, 23179753, 29154799].
PAFAH1B3 is in a complex with CAPRIN1.